microRNA 152
KEGG ortholog K17370
Symbol: MIR152

Pathways:
  MicroRNAs in cancer (map05206)

Functional classification:
  KEGG Orthology (KO) > Brite Hierarchies > RNA family > Non-coding RNAs
  Non-coding RNAs > Small non-coding RNA > Micro RNA

Genes in model organisms:
  Homo sapiens (human): MIR152
  Mus musculus (house mouse): Mir152
  Rattus norvegicus (rat): Mir152
  Danio rerio (zebrafish): dre-mir-152

References:
  Tsuruta T et al. miR-152 is a tumor suppressor microRNA that is silenced by DNA hypermethylation in endometrial cancer. Cancer Res 71:6450-62 (2011) PMID:21868754
